Integrated genetic and metabolic landscapes predict vulnerabilities of temozolomide resistant glioblastoma cells
Integrated genetic and metabolic landscapes predict vulnerabilities of temozolomide resistant glioblastoma cells. Selva Rupa Christinal Immanuel, et al. NPJ Syst Biol Appl. 2021;7:2. PMC7794364, F3

a-d Differential predicted flux spans and probability of flux distribution using monte-carlo sampling (blue–U87MG; red–NSP) for (a) Glycolytic pathway. (b) TCA cycle. (c) Folate metabolism and (d) Malate-aspartate shuttle. e Differential flux spans predicted in silico using flux variability analysis (FVA) for U87MG and NSP associated with reprogrammed pathways (arrows point towards their associated pathways showing predicted probability of flux distribution).
